Metabolic pathway of carbohydrate by anaerobic fungi
Production of Citrate by Anaerobic Fungi in the Presence of Co-culture Methanogens as Revealed by 1H NMR Spectrometry. Yan Fen Cheng, et al. Asian-Australas J Anim Sci. 2013 Oct;26(10):1416-1423. PMC4093067, F4

Metabolic pathway of carbohydrate by anaerobic fungi. Metabolic pathway of carbohydrate by anaerobic fungi based on previous reports by , , and . AC = Aconitase; ADHE = Aldehyde/alcohol dehydrogenase; F = Fumarase; FBA = Fructose-bisphosphate aldolase; FR = Fumarate reductase; GAPDH = Glyceraldehydes 3-phosphate dehydrogenase; GPI = Glucose-6-phosphate isomerase; HK = Hexokinase; ICD = Isocitrate dehydrogenase; IPGM = 2,3-bisphosphoglycerate-independent phosphoglycerate mutase; LDH = Lactate dehydrogenase; MDH = Malate dehydrogenase; ME = Malic enzyme; PEPCK = Phosphoenolpyruvate carboxykinase; PFK = Phosphofructokinase; PFL = Pyruvate formate lyase; PGK = 3-phosphoglycerate kinase; PK = Pyruvate kinase; SCSB = Succinyl-CoA synthetase, beta subunit.
